Sensor protein phoQ (phoQ, b1129, UniProt P23837)

Organism: Escherichia coli K-12 MG1655
EC: 2.7.13.3, 3.1.3.-
Location: Cell inner membrane; Multi-pass membrane protein
General function: Involved in ATP binding
Specific function: Member of the two-component regulatory system phoQ/phoP involved in adaptation to low Mg(2+) environments and the control of acid resistance genes. In presence of low periplasmic Mg(2+) concentrations, phoQ functions as a membrane-associated protein kinase that undergoes autophosphorylation and subsequently transfers the phosphate to phoP, which results in the expression of phoP-activated genes (PAG) and repression of phoP-repressed genes (PRG). In presence of high periplasmic Mg(2+) concentrations, acts as a protein phosphatase that dephosphorylates phospho-phoP, which results in the repression of phoP-activated genes and may lead to expression of some phoP- repressed genes. Mediates magnesium influx to the cytosol by activation of mgtA. Promotes expression of the two- component regulatory system rstA/rstB and transcription of the hemL, mgrB, nagA, slyB, vboR and yrbL genes

Pathways:
Cationic antimicrobial peptide (CAMP) resistance (eco01503)

Metabolites:
Adenosine triphosphate; ADP

Gene Ontology:
Component: cell part; integral to membrane; intrinsic to membrane; membrane; membrane part
Function: adenyl nucleotide binding; adenyl ribonucleotide binding; ATP binding; binding; catalytic activity; cation binding; ion binding; kinase activity; metal ion binding; molecular transducer activity; nucleoside binding; protein histidine kinase activity; protein kinase activity; purine nucleoside binding; signal transducer activity; transferase activity; transferase activity, transferring phosphorus-containing groups; two-component sensor activity
Process: biological regulation; cellular metabolic process; metabolic process; peptidyl-histidine phosphorylation; phosphate metabolic process; phosphorus metabolic process; phosphorylation; protein amino acid phosphorylation; regulation of biological process; regulation of cellular process; signal transduction; signal transmission; signaling process; two-component signal transduction system (phosphorelay)

References:
PMID 9278503, PMID 15919996, PMID 15126461, PMID 1530848, PMID 13129944, PMID 16738553, PMID 1729240, PMID 10464230, PMID 12670981, PMID 11493605, PMID 12813061, PMID 16041131, PMID 8905232, PMID 12218035, PMID 8900137, PMID 15703297